Thermodynamics of the reactions of glycerol-3-phosphate dehydrogenase (NAD+) (EC 1.1.1.8), NIST TECRDB

sn-glycerol 3-phosphate(aq) + NAD(aq) = dihydroxyacetone phosphate(aq) + NADH(aq)
  Burton K.; Wilson T.H.; Biochem. J.; 54 86 (1953). Method: spectrophotometry. Buffer: veronal and pyrophosphate (0.003 mol dm-3).
  - K' 0.000174, T 298.15 K, pH 7.5, rating B
  - K' 0.00055, T 298.15 K, pH 8, rating B
  - K' 0.00174, T 298.15 K, pH 8.5, rating B
  - K' 0.0055, T 298.15 K, pH 9, rating B
sn-glycerol 3-phosphate(aq) + NAD(aq) = dihydroxyacetone phosphate(aq) + NADH(aq)
  von Euler H.; Adler E.; G|nther G.; Hoppe-Seyler's Z. Physiol. Chem.; 249 1 (1937). Method: spectrophotometry. Buffer: phosphate.
  - K' 1.6E-05, T 298.15 K, pH 6.9, rating C
  - K' 0.00059, T 298.15 K, pH 8.1, rating C
  - K' 0.0003, T 298.15 K, pH 7.6, rating C
sn-glycerol 3-phosphate(aq) + NAD(aq) = dihydroxyacetone phosphate(aq) + NADH(aq)
  Baranowski T.; J. Biol. Chem.; 180 535 (1949). Method: spectrophotometry. Buffer: phosphate (0.067 mol dm-3).
  - K' 7.1E-05, T 295.15 K, pH 7, rating C
sn-glycerol 3-phosphate + NAD(aq) = dihydroxyacetone phosphate(aq) + NADH(aq)
  Young H.L.; Pace N.; Arch. Biochem. Biophys.; 75 125 (1958). Method: spectrophotometry. Buffer: phosphate (0.2 mol dm-3).
  - K' 9.62E-05, T 282.95 K, pH 7, rating B
  - K' 5.8E-05, T 297.65 K, pH 7, rating B
  - K' 5.59E-05, T 298.28 K, pH 7, rating B
  - K' 3.07E-05, T 309.7 K, pH 7, rating B
  - K' 7.15E-05, T 294.58 K, pH 7, rating B
  - K' 5.34E-05, T 301.06 K, pH 7, rating B
  - K' 6.64E-05, T 295.26 K, pH 7, rating B